6 reactions in ModelSEED biochemistry, ordered through shared intermediates.

1. ATP + CoA + 4-Coumarate <=> PPi + AMP + 4-Coumaroyl-CoA
  4-Coumarate:CoA ligase (AMP-forming), rxn01182; EC 6.2.1.12; dG'0 -2.8 +/- 0.4 kcal/mol (eQuilibrator)
2. 3 Malonyl-CoA + 4-Coumaroyl-CoA => 4 CoA + 3 CO2 + Apigenin
  NARINGENIN-CHALCONE-SYNTHASE-RXN, rxn01178
3. 3 H+ + DMAPP + Apigenin <=> PPi + Desmethylxanthohumol
  unnamed reaction, rxn42995
4. S-Adenosyl-L-methionine + Desmethylxanthohumol <=> S-Adenosyl-homocysteine + H+ + Xanthohumol
  Chalcone O-methyltransferase, rxn24462; EC 2.1.1.-, 2.1.1.338
5. 3 H+ + 3 Malonyl-CoA + 4-Coumaroyl-CoA => 4 CoA + 3 CO2 + Isosalipurpol
  Malonyl-CoA:4-Coumaroyl-CoA malonyltransferase(cyclizing), rxn01179; EC 2.3.1.74
6. DMAPP + Isosalipurpol => PPi + Desmethylxanthohumol
  R08003, rxn07793; EC 2.5.1.-

These steps belong to the MetaCyc pathway xanthohumol biosynthesis.
Classes: Prenylflavonoid Biosynthesis; Flavonoid Biosynthesis; Phenylpropanoid Derivative Biosynthesis; Secondary Metabolite Biosynthesis